Sizek2019 - PI3K_growth_CellCycle_Apoptosis (SBML model, repository sybila/biodivine-boolean-models) (part 1 of 2)

Publication: PMID 30875364

This 89-node Boolean model of mammalian growth factor signaling can reproduce oscillations in PI3K signaling in cycling cells, and links these oscillations to the regulatory networks that drive each phase of cell cycle progression, as well as apoptosis. It builds on our previous work on modeling cell cycle progression as the interaction of two linked multi-stable switches (Deritei et al, Sci Rep 6:21957, 2016) and extends it to capture the role of Plk1 in cell cycle progression.
The resulting model reproduces the following experimentally documented cell behaviors: — cyclic PI3K/AKT1 activity in dividing cells, which remain in sync with the cell cycle — apoptosis in response to prolonged mitosis or mitotic catastrophe — four distinct, experimentally documented cell fates caused by Plk1 inhibition, depending on the timing of Plk1 loss; namely, G2 arrest, mitotic catastrophe, premature anaphase and chromosome mis-segregation leading to aneuploidy, and failure to complete cytokinesis following telophase, which can lead to genome duplication — failure of cytokinesis and accumulation of binucleate telophase cells driven by hyperactive PI3K, hyperactive Ak1, or FoxO inhibition. — the effect of a large number of knockdown / forced activation mutations
Testable predictions: — PI3K degradation in response to high PI3K activation is driven by the Neddl4 ubiquitin ligase activated by PLCγ, while its re-synthesis requires nuclear re-accumulation of FoxO3. — The degradation/re-synthesis cycle of PI3K occurs twice per division cycle, synchronized by Plk1-mediated inhibition of FoxO3 during metaphase/anaphase. — Cells in which PI3K is inhibited after the start of DNA synthesis can nevertheless pre-commit to another cell cycle in the presence of saturating growth stimulation (passing the restriction point in late metaphase), albeit at lower rates than wild-type cells. — Cell cycle defects in response to PI3K/Ak1 over-activation or FoxO knockdown are driven by a loss of Plk1 in telophase.


Species
- GF: levels 0-1
- RTK: levels 0-1
- Grb2: levels 0-1
- Ras: levels 0-1
- RAF: levels 0-1
- mTORC2: levels 0-1
- PI3K: levels 0-1
- PIP3: levels 0-1
- PDK1: levels 0-1
- AKT_B: levels 0-1
- p110_H: levels 0-1
- PI3K_H: levels 0-1
- AKT_H: levels 0-1
- FoxO3: levels 0-1
- PLCgamma: levels 0-1
- NeddL4: levels 0-1
- FoxO1: levels 0-1
- p21_mRNA: levels 0-1
- TSC2: levels 0-1
- PRAS40: levels 0-1
- Rheb: levels 0-1
- mTORC1: levels 0-1
- S6K: levels 0-1
- eIF4E: levels 0-1
- GSK3: levels 0-1
- p21: levels 0-1
- pRB: levels 0-1
- p27Kip1: levels 0-1
- Myc: levels 0-1
- CyclinD1: levels 0-1
- E2F1: levels 0-1
- CyclinE: levels 0-1
- ORC: levels 0-1
- Cdc6: levels 0-1
- Cdt1: levels 0-1
- Pre_RC: levels 0-1
- geminin: levels 0-1
- CyclinA_mRNA: levels 0-1
- Emi1: levels 0-1
- FoxM1: levels 0-1
- Cdc25A: levels 0-1
- CyclinA: levels 0-1
- Wee1: levels 0-1
- UbcH10: levels 0-1
- CyclinB: levels 0-1
- Cdc25B: levels 0-1
- Plk1: levels 0-1
- Cdc25C: levels 0-1
- Cdk1: levels 0-1
- pAPC: levels 0-1
- Cdc20: levels 0-1
- Cdh1: levels 0-1
- Replication: levels 0-1
- f4N_DNA: levels 0-1
- U_Kinetochores: levels 0-1
- Mad2: levels 0-1
- A_Kinetochores: levels 0-1
- Plk1_H: levels 0-1
- Ect2: levels 0-1
- Casp8: levels 0-1
- Casp2: levels 0-1
- MCL_1: levels 0-1
- BCLXL: levels 0-1
- BCL2: levels 0-1
- BAD: levels 0-1
- BIK: levels 0-1
- BIM: levels 0-1
- BID: levels 0-1
- BAK: levels 0-1
- BAX: levels 0-1
- Cyto_C: levels 0-1
- SMAC: levels 0-1
- IAPs: levels 0-1
- Casp9: levels 0-1
- Casp3: levels 0-1
- CAD: levels 0-1
- ATR: levels 0-1
- CHK1: levels 0-1
- Ca2: levels 0-1
- DAG: levels 0-1
- DR4_5: levels 0-1
- ERK: levels 0-1
- GF_High: levels 0-1
- IP3: levels 0-1
- MEK: levels 0-1
- SOS: levels 0-1
- Trail: levels 0-1

Logical rules
- GF: level 1 if GF = 0 and GF_High = 1 or GF = 1; otherwise 0
   inputs: GF (activates), GF_High (activates)
- RTK: level 1 if GF = 0 and CAD = 0 and GF_High = 1 or GF = 1 and CAD = 0; otherwise 0
   inputs: GF (activates), CAD (inhibits), GF_High (activates)
- Grb2: level 1 if RTK = 1 and GF_High = 1; otherwise 0
   inputs: RTK (activates), GF_High (activates)
- Ras: level 1 if Grb2 = 1 and SOS = 1; otherwise 0
   inputs: Grb2 (activates), SOS (activates)
- RAF: level 1 if Ras = 1 and Casp3 = 0; otherwise 0
   inputs: Ras (activates), Casp3 (inhibits)
- mTORC2: level 1 if PIP3 = 0 and S6K = 0 or PIP3 = 1; otherwise 0
   inputs: PIP3 (activates), S6K (inhibits)
- PI3K: level 1 if RTK = 0 and Ras = 1 or RTK = 1; otherwise 0
   inputs: RTK (activates), Ras (activates)
- PIP3: level 1 if PI3K = 0 and PI3K_H = 1 or PI3K = 1; otherwise 0
   inputs: PI3K (activates), PI3K_H (activates)
- PDK1: level 1 if PI3K = 1 and PIP3 = 1; otherwise 0
   inputs: PI3K (activates), PIP3 (activates)
- AKT_B: level 1 if mTORC2 = 0 and PIP3 = 1 and PDK1 = 1 and Casp3 = 0 or mTORC2 = 1 and PIP3 = 1 and Casp3 = 0; otherwise 0
   inputs: mTORC2 (activates), PIP3 (activates), PDK1 (activates), Casp3 (inhibits)
- p110_H: level 1 if p110_H = 0 and FoxO3 = 1 and NeddL4 = 0 or p110_H = 1 and FoxO3 = 0 and NeddL4 = 0 or p110_H = 1 and FoxO3 = 1; otherwise 0
   inputs: p110_H (activates), FoxO3 (activates), NeddL4 (inhibits)
- PI3K_H: level 1 if RTK = 1 and Ras = 1 and PI3K = 1 and p110_H = 1; otherwise 0
   inputs: RTK (activates), Ras (activates), PI3K (activates), p110_H (activates)
- AKT_H: level 1 if Ras = 1 and mTORC2 = 1 and PIP3 = 1 and PDK1 = 1 and AKT_B = 1 and p110_H = 1 and PI3K_H = 1; otherwise 0
   inputs: Ras (activates), mTORC2 (activates), PIP3 (activates), PDK1 (activates), AKT_B (activates), p110_H (activates), PI3K_H (activates)
- FoxO3: level 1 if AKT_B = 0 and AKT_H = 0 and Plk1 = 0 or AKT_B = 0 and AKT_H = 0 and Plk1 = 1 and Plk1_H = 0 or AKT_B = 0 and AKT_H = 0 and Plk1 = 1 and Plk1_H = 1 and ERK = 0 or AKT_B = 0 and AKT_H = 1 and Plk1 = 0 and Plk1_H = 0 and ERK = 0 or AKT_B = 1 and AKT_H = 0 and Plk1 = 0 or AKT_B = 1 and AKT_H = 0 and Plk1 = 1 and Plk1_H = 0 or AKT_B = 1 and AKT_H = 0 and Plk1 = 1 and Plk1_H = 1 and ERK = 0; otherwise 0
   inputs: AKT_B (inhibits), AKT_H (inhibits), Plk1 (inhibits), Plk1_H (inhibits), ERK (inhibits)
- PLCgamma: level 1 if RTK = 1 and Grb2 = 1 and PIP3 = 1 and p110_H = 1 and PI3K_H = 1; otherwise 0
   inputs: RTK (activates), Grb2 (activates), PIP3 (activates), p110_H (activates), PI3K_H (activates)
- NeddL4: level 1 if Ca2 = 1 and IP3 = 1; otherwise 0
   inputs: Ca2 (activates), IP3 (activates)
- FoxO1: level 1 if AKT_H = 0 and Plk1 = 0; otherwise 0
   inputs: AKT_H (inhibits), Plk1 (inhibits)
- p21_mRNA: level 1 if FoxO3 = 0 and FoxO1 = 1 and Myc = 0 or FoxO3 = 1 and FoxO1 = 0 and Myc = 0 or FoxO3 = 1 and FoxO1 = 1; otherwise 0
   inputs: FoxO3 (activates), FoxO1 (activates), Myc (inhibits)
- TSC2: level 1 if AKT_B = 0 and AKT_H = 0 or AKT_B = 0 and AKT_H = 1 and ERK = 0 or AKT_B = 1 and AKT_H = 0; otherwise 0
   inputs: AKT_B (inhibits), AKT_H (inhibits), ERK (inhibits)
- PRAS40: level 1 if AKT_B = 0 and AKT_H = 0 or AKT_B = 1 and AKT_H = 0 and mTORC1 = 0; otherwise 0
   inputs: AKT_B (inhibits), AKT_H (inhibits), mTORC1 (inhibits)
- Rheb: level 1 if TSC2 = 0 and DAG = 1; otherwise 0
   inputs: TSC2 (inhibits), DAG (activates)
- mTORC1: level 1 if PRAS40 = 0 and Rheb = 0 and GSK3 = 0 and E2F1 = 1 and Casp3 = 0 or PRAS40 = 0 and Rheb = 0 and GSK3 = 1 and E2F1 = 0 and CyclinB = 1 and Cdk1 = 1 and Casp3 = 0 or PRAS40 = 0 and Rheb = 0 and GSK3 = 1 and E2F1 = 1 and Casp3 = 0 or PRAS40 = 0 and Rheb = 1 and Casp3 = 0 or PRAS40 = 1 and GSK3 = 0 and E2F1 = 1 and Casp3 = 0 or PRAS40 = 1 and GSK3 = 1 and E2F1 = 0 and CyclinB = 1 and Cdk1 = 1 and Casp3 = 0 or PRAS40 = 1 and GSK3 = 1 and E2F1 = 1 and Casp3 = 0; otherwise 0
   inputs: PRAS40 (inhibits), Rheb (activates), GSK3 (activates), E2F1 (activates), CyclinB (activates), Cdk1 (activates), Casp3 (inhibits)
- S6K: level 1 if mTORC1 = 1 and Casp3 = 0; otherwise 0
   inputs: mTORC1 (activates), Casp3 (inhibits)
- eIF4E: level 1 if mTORC1 = 1 and Casp3 = 0; otherwise 0
   inputs: mTORC1 (activates), Casp3 (inhibits)
- GSK3: level 1 if AKT_H = 0 and S6K = 0 or AKT_H = 0 and S6K = 1 and ERK = 0; otherwise 0
   inputs: AKT_H (inhibits), S6K (inhibits), ERK (inhibits)
- p21: level 1 if p21_mRNA = 1 and CyclinE = 0 and Casp3 = 0; otherwise 0
   inputs: p21_mRNA (activates), CyclinE (inhibits), Casp3 (inhibits)
- pRB: level 1 if p27Kip1 = 0 and CyclinD1 = 0 and CyclinE = 0 and CyclinA = 0 and Casp3 = 0 or p27Kip1 = 1 and CyclinD1 = 0 and CyclinA = 0 and Casp3 = 0; otherwise 0
   inputs: p27Kip1 (activates), CyclinD1 (inhibits), CyclinE (inhibits), CyclinA (inhibits), Casp3 (inhibits)
- p27Kip1: level 1 if FoxO3 = 0 and FoxO1 = 0 and CyclinD1 = 0 and CyclinE = 0 and CyclinA = 0 and CyclinB = 0 and Casp3 = 0 or FoxO3 = 0 and FoxO1 = 0 and CyclinD1 = 0 and CyclinE = 0 and CyclinA = 0 and CyclinB = 1 and Cdk1 = 0 and Casp3 = 0 or FoxO3 = 0 and FoxO1 = 1 and CyclinD1 = 0 and CyclinA = 0 and CyclinB = 0 and Casp3 = 0 or FoxO3 = 0 and FoxO1 = 1 and CyclinD1 = 0 and CyclinA = 0 and CyclinB = 1 and Cdk1 = 0 and Casp3 = 0 or FoxO3 = 1 and FoxO1 = 0 and CyclinD1 = 0 and CyclinA = 0 and CyclinB = 0 and Casp3 = 0 or FoxO3 = 1 and FoxO1 = 0 and CyclinD1 = 0 and CyclinA = 0 and CyclinB = 1 and Cdk1 = 0 and Casp3 = 0 or FoxO3 = 1 and FoxO1 = 1 and CyclinD1 = 0 and CyclinE = 0 and CyclinB = 0 and Casp3 = 0 or FoxO3 = 1 and FoxO1 = 1 and CyclinD1 = 0 and CyclinE = 0 and CyclinB = 1 and Cdk1 = 0 and Casp3 = 0 or FoxO3 = 1 and FoxO1 = 1 and CyclinD1 = 0 and CyclinE = 1 and CyclinA = 0 and CyclinB = 0 and Casp3 = 0 or FoxO3 = 1 and FoxO1 = 1 and CyclinD1 = 0 and CyclinE = 1 and CyclinA = 0 and CyclinB = 1 and Cdk1 = 0 and Casp3 = 0; otherwise 0
   inputs: FoxO3 (activates), FoxO1 (activates), CyclinD1 (inhibits), CyclinE (inhibits), CyclinA (inhibits), CyclinB (inhibits), Cdk1 (inhibits), Casp3 (inhibits)
- Myc: level 1 if eIF4E = 0 and GSK3 = 0 and pRB = 0 and E2F1 = 0 and ERK = 1 or eIF4E = 0 and GSK3 = 0 and pRB = 0 and E2F1 = 1 or eIF4E = 0 and GSK3 = 0 and pRB = 1 and ERK = 1 or eIF4E = 0 and GSK3 = 1 and pRB = 0 and E2F1 = 1 and ERK = 1 or eIF4E = 1 and pRB = 0 and E2F1 = 0 and ERK = 1 or eIF4E = 1 and pRB = 0 and E2F1 = 1 or eIF4E = 1 and pRB = 1 and ERK = 1; otherwise 0
   inputs: eIF4E (activates), GSK3 (inhibits), pRB (inhibits), E2F1 (activates), ERK (activates)
- CyclinD1: level 1 if GSK3 = 0 and p21 = 0 and Myc = 0 and E2F1 = 1 and CHK1 = 0 or GSK3 = 0 and p21 = 0 and Myc = 1 and CHK1 = 0 or GSK3 = 0 and p21 = 1 and pRB = 0 and Myc = 0 and CyclinD1 = 1 and E2F1 = 1 and CHK1 = 0 or GSK3 = 0 and p21 = 1 and pRB = 0 and Myc = 1 and E2F1 = 1 and CHK1 = 0 or GSK3 = 1 and p21 = 0 and Myc = 0 and CyclinD1 = 1 and E2F1 = 1 and CHK1 = 0 or GSK3 = 1 and p21 = 0 and Myc = 1 and CyclinD1 = 0 and E2F1 = 1 and CHK1 = 0 or GSK3 = 1 and p21 = 0 and Myc = 1 and CyclinD1 = 1 and CHK1 = 0 or GSK3 = 1 and p21 = 1 and pRB = 0 and Myc = 1 and CyclinD1 = 1 and E2F1 = 1 and CHK1 = 0; otherwise 0
   inputs: GSK3 (inhibits), p21 (inhibits), pRB (inhibits), Myc (activates), CyclinD1 (activates), E2F1 (activates), CHK1 (inhibits)
- E2F1: level 1 if pRB = 0 and Myc = 0 and E2F1 = 1 and CyclinA = 0 and CAD = 0 or pRB = 0 and Myc = 1 and CyclinA = 0 and CAD = 0; otherwise 0
   inputs: pRB (inhibits), Myc (activates), E2F1 (activates), CyclinA (inhibits), CAD (inhibits)
- CyclinE: level 1 if pRB = 0 and p27Kip1 = 0 and E2F1 = 1 and Cdc6 = 1 and Pre_RC = 1 and Casp3 = 0 and CHK1 = 0; otherwise 0
   inputs: pRB (inhibits), p27Kip1 (inhibits), E2F1 (activates), Cdc6 (activates), Pre_RC (activates), Casp3 (inhibits), CHK1 (inhibits)
- ORC: level 1 if E2F1 = 0 and Cdc6 = 1 and Cdt1 = 1 and Pre_RC = 1 or E2F1 = 1; otherwise 0
   inputs: E2F1 (activates), Cdc6 (activates), Cdt1 (activates), Pre_RC (activates)
- Cdc6: level 1 if E2F1 = 0 and ORC = 1 and Cdc6 = 1 and Cdt1 = 1 and Pre_RC = 1 and CyclinA = 0 and Casp3 = 0 or E2F1 = 0 and ORC = 1 and Cdc6 = 1 and Cdt1 = 1 and Pre_RC = 1 and CyclinA = 1 and f4N_DNA = 0 and Casp3 = 0 or E2F1 = 1 and ORC = 1 and Cdc6 = 0 and CyclinA = 0 and Plk1 = 0 and Casp3 = 0 or E2F1 = 1 and ORC = 1 and Cdc6 = 0 and CyclinA = 1 and Plk1 = 0 and f4N_DNA = 0 and Casp3 = 0 or E2F1 = 1 and ORC = 1 and Cdc6 = 1 and Cdt1 = 0 and CyclinA = 0 and Plk1 = 0 and Casp3 = 0 or E2F1 = 1 and ORC = 1 and Cdc6 = 1 and Cdt1 = 0 and CyclinA = 1 and Plk1 = 0 and f4N_DNA = 0 and Casp3 = 0 or E2F1 = 1 and ORC = 1 and Cdc6 = 1 and Cdt1 = 1 and Pre_RC = 0 and CyclinA = 0 and Plk1 = 0 and Casp3 = 0 or E2F1 = 1 and ORC = 1 and Cdc6 = 1 and Cdt1 = 1 and Pre_RC = 0 and CyclinA = 1 and Plk1 = 0 and f4N_DNA = 0 and Casp3 = 0 or E2F1 = 1 and ORC = 1 and Cdc6 = 1 and Cdt1 = 1 and Pre_RC = 1 and CyclinA = 0 and Casp3 = 0 or E2F1 = 1 and ORC = 1 and Cdc6 = 1 and Cdt1 = 1 and Pre_RC = 1 and CyclinA = 1 and f4N_DNA = 0 and Casp3 = 0; otherwise 0
   inputs: E2F1 (activates), ORC (activates), Cdc6 (activates), Cdt1 (activates), Pre_RC (activates), CyclinA (inhibits), Plk1 (inhibits), f4N_DNA (inhibits), Casp3 (inhibits)
- Cdt1: level 1 if pRB = 0 and Myc = 0 and E2F1 = 1 and CyclinE = 0 and ORC = 1 and Cdc6 = 1 and geminin = 0 or pRB = 0 and Myc = 0 and E2F1 = 1 and CyclinE = 1 and ORC = 1 and Cdc6 = 1 and geminin = 0 and Cdc25A = 0 or pRB = 0 and Myc = 0 and E2F1 = 1 and CyclinE = 1 and ORC = 1 and Cdc6 = 1 and geminin = 0 and Cdc25A = 1 and CyclinA = 0 or pRB = 0 and Myc = 1 and E2F1 = 0 and CyclinE = 0 and ORC = 1 and Cdc6 = 1 and Pre_RC = 1 and geminin = 0 or pRB = 0 and Myc = 1 and E2F1 = 0 and CyclinE = 1 and ORC = 1 and Cdc6 = 1 and Pre_RC = 1 and geminin = 0 and Cdc25A = 0 or pRB = 0 and Myc = 1 and E2F1 = 0 and CyclinE = 1 and ORC = 1 and Cdc6 = 1 and Pre_RC = 1 and geminin = 0 and Cdc25A = 1 and CyclinA = 0 or pRB = 0 and Myc = 1 and E2F1 = 1 and CyclinE = 0 and ORC = 1 and Cdc6 = 1 and geminin = 0 or pRB = 0 and Myc = 1 and E2F1 = 1 and CyclinE = 1 and ORC = 1 and Cdc6 = 1 and geminin = 0 and Cdc25A = 0 or pRB = 0 and Myc = 1 and E2F1 = 1 and CyclinE = 1 and ORC = 1 and Cdc6 = 1 and geminin = 0 and Cdc25A = 1 and CyclinA = 0 or pRB = 1 and Myc = 0 and E2F1 = 1 and CyclinE = 0 and ORC = 1 and Cdc6 = 1 and Pre_RC = 1 and geminin = 0 or pRB = 1 and Myc = 0 and E2F1 = 1 and CyclinE = 1 and ORC = 1 and Cdc6 = 1 and Pre_RC = 1 and geminin = 0 and Cdc25A = 0 or pRB = 1 and Myc = 0 and E2F1 = 1 and CyclinE = 1 and ORC = 1 and Cdc6 = 1 and Pre_RC = 1 and geminin = 0 and Cdc25A = 1 and CyclinA = 0 or pRB = 1 and Myc = 1 and E2F1 = 0 and CyclinE = 0 and ORC = 1 and Cdc6 = 1 and Pre_RC = 1 and geminin = 0 or pRB = 1 and Myc = 1 and E2F1 = 0 and CyclinE = 1 and ORC = 1 and Cdc6 = 1 and Pre_RC = 1 and geminin = 0 and Cdc25A = 0 or pRB = 1 and Myc = 1 and E2F1 = 0 and CyclinE = 1 and ORC = 1 and Cdc6 = 1 and Pre_RC = 1 and geminin = 0 and Cdc25A = 1 and CyclinA = 0 or pRB = 1 and Myc = 1 and E2F1 = 1 and CyclinE = 0 and ORC = 1 and Cdc6 = 1 and geminin = 0 or pRB = 1 and Myc = 1 and E2F1 = 1 and CyclinE = 1 and ORC = 1 and Cdc6 = 1 and geminin = 0 and Cdc25A = 0 or pRB = 1 and Myc = 1 and E2F1 = 1 and CyclinE = 1 and ORC = 1 and Cdc6 = 1 and geminin = 0 and Cdc25A = 1 and CyclinA = 0; otherwise 0
   inputs: pRB (inhibits), Myc (activates), E2F1 (activates), CyclinE (inhibits), ORC (activates), Cdc6 (activates), Pre_RC (activates), geminin (inhibits), Cdc25A (inhibits), CyclinA (inhibits)
- Pre_RC: level 1 if ORC = 1 and Cdc6 = 1 and Cdt1 = 1 and Replication = 0 or ORC = 1 and Cdc6 = 1 and Cdt1 = 1 and Replication = 1 and f4N_DNA = 0; otherwise 0
   inputs: ORC (activates), Cdc6 (activates), Cdt1 (activates), Replication (inhibits), f4N_DNA (inhibits)
- geminin: level 1 if E2F1 = 1 and pAPC = 0 and Cdh1 = 0 or E2F1 = 1 and pAPC = 1 and Cdc20 = 0 and Cdh1 = 0; otherwise 0
   inputs: E2F1 (activates), pAPC (inhibits), Cdc20 (inhibits), Cdh1 (inhibits)
- CyclinA_mRNA: level 1 if pRB = 0 and E2F1 = 0 and FoxM1 = 1 and CAD = 0 or pRB = 0 and E2F1 = 1 and CAD = 0 or pRB = 1 and FoxM1 = 1 and CAD = 0; otherwise 0
   inputs: pRB (inhibits), E2F1 (activates), FoxM1 (activates), CAD (inhibits)
- Emi1: level 1 if p21 = 0 and CyclinB = 0 or p21 = 0 and CyclinB = 1 and Plk1 = 0 or p21 = 0 and CyclinB = 1 and Plk1 = 1 and Cdk1 = 0 or p21 = 0 and CyclinB = 1 and Plk1 = 1 and Cdk1 = 1 and U_Kinetochores = 0 and A_Kinetochores = 0 or p21 = 1 and pRB = 0 and CyclinB = 0 or p21 = 1 and pRB = 0 and CyclinB = 1 and Plk1 = 0 or p21 = 1 and pRB = 0 and CyclinB = 1 and Plk1 = 1 and Cdk1 = 0 or p21 = 1 and pRB = 0 and CyclinB = 1 and Plk1 = 1 and Cdk1 = 1 and U_Kinetochores = 0 and A_Kinetochores = 0 or p21 = 1 and pRB = 1 and E2F1 = 1 and CyclinB = 0 or p21 = 1 and pRB = 1 and E2F1 = 1 and CyclinB = 1 and Plk1 = 0 or p21 = 1 and pRB = 1 and E2F1 = 1 and CyclinB = 1 and Plk1 = 1 and Cdk1 = 0 or p21 = 1 and pRB = 1 and E2F1 = 1 and CyclinB = 1 and Plk1 = 1 and Cdk1 = 1 and U_Kinetochores = 0 and A_Kinetochores = 0; otherwise 0
   inputs: p21 (inhibits), pRB (inhibits), E2F1 (activates), CyclinB (inhibits), Plk1 (inhibits), Cdk1 (inhibits), U_Kinetochores (inhibits), A_Kinetochores (inhibits)
- FoxM1: level 1 if Myc = 0 and Cdc25A = 0 and CyclinB = 1 and Plk1 = 1 and Cdk1 = 1 or Myc = 0 and Cdc25A = 1 and CyclinA = 0 and CyclinB = 1 and Plk1 = 1 and Cdk1 = 1 or Myc = 0 and Cdc25A = 1 and CyclinA = 1 and CyclinB = 0 and Cdc25B = 1 or Myc = 0 and Cdc25A = 1 and CyclinA = 1 and CyclinB = 1 and Cdc25B = 0 and Plk1 = 1 and Cdk1 = 1 or Myc = 0 and Cdc25A = 1 and CyclinA = 1 and CyclinB = 1 and Cdc25B = 1 or Myc = 1 and CyclinE = 0 and Cdc25A = 0 and CyclinB = 1 and Plk1 = 1 and Cdk1 = 1 or Myc = 1 and CyclinE = 0 and Cdc25A = 1 and CyclinA = 0 and CyclinB = 1 and Plk1 = 1 and Cdk1 = 1 or Myc = 1 and CyclinE = 0 and Cdc25A = 1 and CyclinA = 1 and CyclinB = 0 and Cdc25B = 1 or Myc = 1 and CyclinE = 0 and Cdc25A = 1 and CyclinA = 1 and CyclinB = 1 and Cdc25B = 0 and Plk1 = 1 and Cdk1 = 1 or Myc = 1 and CyclinE = 0 and Cdc25A = 1 and CyclinA = 1 and CyclinB = 1 and Cdc25B = 1 or Myc = 1 and CyclinE = 1; otherwise 0
   inputs: Myc (activates), CyclinE (activates), Cdc25A (activates), CyclinA (activates), CyclinB (activates), Cdc25B (activates), Plk1 (activates), Cdk1 (activates)
- Cdc25A: level 1 if GSK3 = 0 and pRB = 0 and E2F1 = 0 and CyclinE = 0 and FoxM1 = 1 and CyclinA = 0 and CyclinB = 0 and Cdh1 = 0 and CHK1 = 0 or GSK3 = 0 and pRB = 0 and E2F1 = 0 and CyclinE = 0 and FoxM1 = 1 and CyclinA = 0 and CyclinB = 1 and Cdk1 = 0 and Cdh1 = 0 and CHK1 = 0 or GSK3 = 0 and pRB = 0 and E2F1 = 0 and CyclinE = 0 and FoxM1 = 1 and CyclinA = 0 and CyclinB = 1 and Cdk1 = 1 and Cdh1 = 0 or GSK3 = 0 and pRB = 0 and E2F1 = 0 and CyclinE = 0 and FoxM1 = 1 and CyclinA = 1 and Cdh1 = 0 or GSK3 = 0 and pRB = 0 and E2F1 = 0 and CyclinE = 1 and FoxM1 = 1 and Cdh1 = 0 or GSK3 = 0 and pRB = 0 and E2F1 = 1 and CyclinE = 0 and FoxM1 = 0 and CyclinA = 0 and CyclinB = 0 and Cdh1 = 0 and CHK1 = 0 or GSK3 = 0 and pRB = 0 and E2F1 = 1 and CyclinE = 0 and FoxM1 = 0 and CyclinA = 0 and CyclinB = 1 and Cdk1 = 0 and Cdh1 = 0 and CHK1 = 0 or GSK3 = 0 and pRB = 0 and E2F1 = 1 and CyclinE = 0 and FoxM1 = 0 and CyclinA = 0 and CyclinB = 1 and Cdk1 = 1 and Cdh1 = 0 or GSK3 = 0 and pRB = 0 and E2F1 = 1 and CyclinE = 0 and FoxM1 = 0 and CyclinA = 1 and Cdh1 = 0 or GSK3 = 0 and pRB = 0 and E2F1 = 1 and CyclinE = 0 and FoxM1 = 1 and CyclinA = 0 and CyclinB = 0 and CHK1 = 0 or GSK3 = 0 and pRB = 0 and E2F1 = 1 and CyclinE = 0 and FoxM1 = 1 and CyclinA = 0 and CyclinB = 1 and Cdk1 = 0 and CHK1 = 0 or GSK3 = 0 and pRB = 0 and E2F1 = 1 and CyclinE = 0 and FoxM1 = 1 and CyclinA = 0 and CyclinB = 1 and Cdk1 = 1 or GSK3 = 0 and pRB = 0 and E2F1 = 1 and CyclinE = 0 and FoxM1 = 1 and CyclinA = 1 or GSK3 = 0 and pRB = 0 and E2F1 = 1 and CyclinE = 1 and FoxM1 = 0 and Cdh1 = 0 or GSK3 = 0 and pRB = 0 and E2F1 = 1 and CyclinE = 1 and FoxM1 = 1 or GSK3 = 0 and pRB = 1 and CyclinE = 0 and FoxM1 = 1 and CyclinA = 0 and CyclinB = 0 and Cdh1 = 0 and CHK1 = 0 or GSK3 = 0 and pRB = 1 and CyclinE = 0 and FoxM1 = 1 and CyclinA = 0 and CyclinB = 1 and Cdk1 = 0 and Cdh1 = 0 and CHK1 = 0 or GSK3 = 0 and pRB = 1 and CyclinE = 0 and FoxM1 = 1 and CyclinA = 0 and CyclinB = 1 and Cdk1 = 1 and Cdh1 = 0 or GSK3 = 0 and pRB = 1 and CyclinE = 0 and FoxM1 = 1 and CyclinA = 1 and Cdh1 = 0 or GSK3 = 0 and pRB = 1 and CyclinE = 1 and FoxM1 = 1 and Cdh1 = 0 or GSK3 = 1 and pRB = 0 and E2F1 = 0 and CyclinE = 0 and FoxM1 = 1 and CyclinA = 0 and CyclinB = 1 and Cdk1 = 1 and Cdh1 = 0 or GSK3 = 1 and pRB = 0 and E2F1 = 0 and CyclinE = 0 and FoxM1 = 1 and CyclinA = 1 and Cdh1 = 0 or GSK3 = 1 and pRB = 0 and E2F1 = 0 and CyclinE = 1 and FoxM1 = 1 and Cdh1 = 0 or GSK3 = 1 and pRB = 0 and E2F1 = 1 and CyclinE = 0 and FoxM1 = 0 and CyclinA = 0 and CyclinB = 1 and Cdk1 = 1 and Cdh1 = 0 or GSK3 = 1 and pRB = 0 and E2F1 = 1 and CyclinE = 0 and FoxM1 = 0 and CyclinA = 1 and Cdh1 = 0 or GSK3 = 1 and pRB = 0 and E2F1 = 1 and CyclinE = 0 and FoxM1 = 1 and CyclinA = 0 and CyclinB = 1 and Cdk1 = 1 or GSK3 = 1 and pRB = 0 and E2F1 = 1 and CyclinE = 0 and FoxM1 = 1 and CyclinA = 1 or GSK3 = 1 and pRB = 0 and E2F1 = 1 and CyclinE = 1 and FoxM1 = 0 and Cdh1 = 0 or GSK3 = 1 and pRB = 0 and E2F1 = 1 and CyclinE = 1 and FoxM1 = 1 or GSK3 = 1 and pRB = 1 and CyclinE = 0 and FoxM1 = 1 and CyclinA = 0 and CyclinB = 1 and Cdk1 = 1 and Cdh1 = 0 or GSK3 = 1 and pRB = 1 and CyclinE = 0 and FoxM1 = 1 and CyclinA = 1 and Cdh1 = 0 or GSK3 = 1 and pRB = 1 and CyclinE = 1 and FoxM1 = 1 and Cdh1 = 0; otherwise 0
   inputs: GSK3 (inhibits), pRB (inhibits), E2F1 (activates), CyclinE (activates), FoxM1 (activates), CyclinA (activates), CyclinB (activates), Cdk1 (activates), Cdh1 (inhibits), CHK1 (inhibits)